# Transferred to 3.4.24.3
EC 3.4.24.8
Class: Hydrolases > Acting on peptide bonds (peptidases) > Metalloendopeptidases

Comment
- Transferred entry: Achromobacter iophagus collagenase. Now EC 3.4.24.3, microbial collagenase

History
- EC 3.4.24.8 created 1978, deleted 1992
